Data on one enzyme class from the literature (BRENDA)
Reaction: dTDP-L-dihydrostreptose + streptidine 6-phosphate = dTDP + O-(1->4)-alpha-L-dihydrostreptosyl-streptidine 6-phosphate

Kniep, B.; Grisebach, H. Biosynthesis of streptomycin. Purification and properties of a dTDP-L-dihydrostreptose:streptidine-6-phosphate dihydrostreptosyltransferase from Streptomyces griseus (1980), Eur. J. Biochem., 105, 139-144.
Organisms: Streptomyces griseus
Natural substrates and products: dTDP-L-dihydrostreptose + streptidine 6-phosphate -> ? (biosynthesis of streptomycin)
Substrates and products: dTDP-L-dihydrostreptose + streptidine 6-phosphate -> dTDP + O-alpha-L-dihydrostreptosyl-1,4-streptidine 6-phosphate; not: streptidine, 2-deoxystreptamine, 4-deoxystreptamine
Metals and ions: Co2+ (as effective as Mg2+); Mg2+ (Mn2+ or Mg2+ required, maximal activity with 10 mM Mg2+); Mn2+ (Mn2+ or Mg2+ required, maximal activity with 3 mM Mn2+)
Inhibitors (-): dTDP; dTTP
Subunits: dimer (2 * 35000, SDS-PAGE in presence of 2-mercaptoethanol)
Molecular weight: 35000 Da (2 * 35000, SDS-PAGE in presence of 2-mercaptoethanol); 63000 Da (gel filtration)
pH optimum: no distinct pH-optimum observed in Tris-HCl buffer between pH 7.3 and 9; 8.2 (glycine/NaOH buffer)
Temperature optimum: assay at
Stability: addition of streptidine is important for stabilization of enzyme activity during purification, purified transferase is also stable in absence of streptidine
Storage: 4°C, 50 mM Tris-HCl, pH 7.8 at 0°C, containing 5 mM mercaptoethanol, 1 mM EDTA, 2.5 mM streptidine, 10% v/v glycerol, stable for at least 4 months
Purification: ammonium sulfate precipitation, Sephadex G-200, chromatography on DEAE-cellulose, Ultrogel AcA44 column, DEAE-Sepharose column

Enzyme: EC 2.4.2.27: dTDP-dihydrostreptose-streptidine-6-phosphate dihydrostreptosyltransferase.
Class: Transferases > Glycosyltransferases > Pentosyltransferases
Synonyms: dihydrostreptosyltransferase, thymidine diphosphodihydrostreptose-streptidine 6-phosphate
KEGG pathways: Biosynthesis of secondary metabolites; Streptomycin biosynthesis
MetaCyc pathways: streptomycin biosynthesis